Automatic matches of the figure's words to Homo sapiens gene names (unchecked): PTGER2, PTGS2, SMAD2, CD274, CD4, PDCD1, RPL17

Caption: The TGF-β signaling pathway regulates the distant metastasis of lung cancer
Paper: TGF-β Signaling in Cancer: Mechanisms of Progression and Therapeutic Targets. Elżbieta Cecerska-Heryć, et al. Int J Mol Sci. 2025 Aug;26(15). PMC12347881, F7
Pathway figure: TGFB Signaling in Cancer: Mechanisms of Progression and Therapeutic Targets
